Organism: Mus musculus

Ligands in cell-cell communication lists:
- D6RFS9: listed by OmniPath ligrecextra
- Mia (Melanoma-derived growth regulatory protein): listed by OmniPath ligrecextra

Receptor: E9Q3A7